A biochemical reaction

Equation
3-Indoleacetonitrile + 2 H2O <=> Indole-3-acetate + Ammonia

Compounds
H2O (C00001, H2O)
Ammonia (C00014, NH3)
Indole-3-acetate (C00954, C10H9NO2)
3-Indoleacetonitrile (C02938, C10H8N2)

Substrate-product pairs
Indole-3-acetate / 3-Indoleacetonitrile (RC00315)

Pathways
Tryptophan metabolism (map00380)
Metabolic pathways (map01100)

Name of this reaction: 3-indoleacetonitrile aminohydrolase
KEGG reaction R03093

Enzymes
nitrilase (EC 3.5.5.1)

Orthologs
nitrilase (K01501): budding yeast NIT1; Arabidopsis NIT2, NIT1, NIT3

Cross-references
RHEA: 45779
